A KEGG ortholog group

Reactions catalysed:
dTDP-4-oxo-alpha-D-xylose <=> dTDP-3-methyl-4-oxo-alpha-D-ribopyranose (R11466)

Pathways:
Polyketide sugar unit biosynthesis (map00523)
Biosynthesis of secondary metabolites (map01110)

Functional classification:
Enzymes > 2. Transferases > 2.1  Transferring one-carbon groups > 2.1.1  Methyltransferases > 2.1.1.-

Name of this ortholog: C-methyltransferase
KEGG ortholog K21336
Symbol: mdpA4
EC: 2.1.1.-

Cross-references:
RN: R11466

References:
Van Lanen SG et al. Characterization of the maduropeptin biosynthetic gene cluster from Actinomadura madurae ATCC 39144 supporting a unifying paradigm for enediyne biosynthesis. J Am Chem Soc 129:13082-94 (2007) doi:10.1021/ja073275o
